IL18R1: innate immunity interactions
Curated in InnateDB. Organism: Homo sapiens.

- GATA3 physically associates with the IL18R1 gene (physical association). chromatin immunoprecipitation assay, T-helper 1 cell, peripheral blood, PMID 23232398
- GATA3 physically associates with the IL18R1 gene (physical association). chromatin immunoprecipitation assay, T-helper 2 cell, peripheral blood, PMID 23232398
- TBX21 (T-bet) physically associates with the IL18R1 gene (physical association). chromatin immunoprecipitation assay, T-helper 1 cell, peripheral blood, PMID 23232398
- TICAM2 (TRAM) physically associates with IL18R1 (physical association). pull down, PMID 22685567